Reaction: 2 H(+) + 2 4-deoxy-L-threo-hex-4-enopyranuronate = 4-(4-Deoxy-alpha-D-gluc-4-enuronosyl)-D-galacturonate
Mass and charge balanced.
Compounds:
- H(+) (MNXM1; mnx:PROTON), H, charge 1, SMILES [H+]
- 4-deoxy-L-threo-hex-4-enopyranuronate (MNXM729034; chebi:195277), C6H7O6, charge -1, SMILES O=C([O-])C1=C[C@H](O)[C@@H](O)C(O)O1
- 4-(4-Deoxy-alpha-D-gluc-4-enuronosyl)-D-galacturonate (MNXM2081; keggC:C06118), C12H16O12, charge 0, SMILES O=C(O)C1=C[C@H](O)[C@@H](O)[C@@H](O[C@@H]2[C@H](O)[C@@H](O)[C@H](O)O[C@@H]2C(=O)O)O1

The same reaction in each source database:
- ModelSEED: 4-(4-Deoxy-alpha-D-gluc-4-enuronosyl)-D-galacturonate = 2 5-Dehydro-4-deoxy-D-glucuronate

Names: 4-(4-deoxy-alpha-D-galact-4-enuronosyl)-D-galacturonate lyase; 4-(4-Deoxy-alpha-D-gluc-4-enuronosyl)-D-galacturonate lyase; R04382; oligogalacturonide lyase
EC numbers: 4.2.2.6 (oligogalacturonide lyase)
Source identifiers: ModelSEED rxn03042
MetaNetX MNXR148696
